MNXR187016: glycine--tRNA ligase

Reaction: diphosphate + AMP = glycine + ATP + a tRNAGly
Not balanced or not checked.
Compounds:
- diphosphate (MNXM11; chebi:33019), HO7P2, charge -3, SMILES [H]OP(=O)([O-])OP(=O)([O-])[O-]
- AMP (MNXM728294; chebi:456215), C10H12N5O7P, charge -2, SMILES NC1=NC=NC2=C1N=CN2[C@@H]1O[C@H](COP(=O)([O-])[O-])[C@@H](O)[C@H]1O
- glycine (MNXM29; chebi:57305), C2H5NO2, charge 0, SMILES [NH3+]CC(=O)[O-]
- ATP (MNXM3; chebi:30616), C10H12N5O13P3, charge -4, SMILES NC1=NC=NC2=C1N=CN2[C@@H]1O[C@H](COP(=O)([O-])OP(=O)([O-])OP(=O)([O-])[O-])[C@@H](O)[C@H]1O
- a tRNAGly (MNXM90340; metacycM:GLY-tRNAs), C28H34N11O21P3*, charge -3, SMILES [*]OP(=O)([O-])OC[C@H]1O[C@@H](N2C=CC(N)=NC2=O)[C@H](O)[C@@H]1OP(=O)([O-])OC[C@H]1O[C@@H](N2C=CC(N)=NC2=O)[C@H](O)[C@@H]1OP(=O)([O-])OC[C@H]1O[C@@H](N2C=NC3=C(N)N=CN=C32)[C@H](O)[C@@H]1O
EC numbers: 6.1.1.14 (glycine--tRNA ligase)

The same reaction in each source database:
- ModelSEED rxn46689: ATP + Glycine + GLY-tRNAs = PPi + AMP
